# nepetalactol dehydrogenase / (+)-cis,trans-nepetalactol synthase
KEGG ortholog K23990
Symbol: NEPS1
EC: 1.1.1.419, 5.5.1.34

Reactions catalysed
(S)-8-Oxocitronellyl enol <=> cis-trans-Nepetalactol (R12520)

Pathways
Monoterpenoid biosynthesis (map00902)
Metabolic pathways (map01100)
Biosynthesis of secondary metabolites (map01110)

Functional classification
Enzymes > 1. Oxidoreductases > 1.1  Acting on the CH-OH group of donors > 1.1.1  With NAD+ or NADP+ as acceptor > 1.1.1.419  nepetalactol dehydrogenase
Enzymes > 5. Isomerases > 5.5  Intramolecular lyases > 5.5.1  Intramolecular lyases (only sub-subclass identified to date) > 5.5.1.34  (+)-cis,trans-nepetalactol synthase

References
Lichman BR et al. Uncoupled activation and cyclization in catmint reductive terpenoid biosynthesis. Nat Chem Biol 15:71-79 (2019) doi:10.1038/s41589-018-0185-2
